Astragaloside IV attenuates ferroptosis after subarachnoid hemorrhage via Nrf2/HO-1 signaling pathway
Astragaloside IV attenuates ferroptosis after subarachnoid hemorrhage via Nrf2/HO-1 signaling pathway. Zhuanghua Liu, et al. Front Pharmacol. 2022;13:924826. PMC9437486, F6

Schematic representation of the neuroprotective effect of AS-IV treatment after SAH. AS-IV inhibits ferroptosis via enhancing Nrf2/HO-1 signaling pathway, thereby ameliorating EBI 24 h after SAH in rats.

Automatic matches of the figure's words to Homo sapiens gene names (unchecked): KEAP1, SLC7A11, GPX4
